(GlcN)1(Ino(acyl)-P)1(Man)1(EtN)1(P)1 (cpd21601) in ModelSEED biochemistry

KEGG G00147

Formed in:
- Phosphatidylethanolamine + (GlcN)1(Ino(acyl)-P)1(Man)1 <=> 1,2-Diacyl-sn-glycerol + (GlcN)1(Ino(acyl)-P)1(Man)1(EtN)1(P)1 (rxn39530)
Consumed in:
- Dolichyl phosphate D-mannose + (GlcN)1(Ino(acyl)-P)1(Man)1(EtN)1(P)1 <=> Dolichyl phosphate + (GlcN)1(Ino(acyl)-P)1(Man)2(EtN)1(P)1 (rxn39531)